Linoleic Acid
Danio rerio, Comparative Toxicogenomics Database, MeSH D019787

Effects on cell and tissue processes:
- [Arsenic affects fatty acid metabolic process] which results in increased abundance of Linoleic Acid, in Intestines (PMID 39603049)
- [Polystyrenes results in increased abundance of Microplastics analog] inhibits the reaction [[Arsenic affects fatty acid metabolic process] which results in increased abundance of Linoleic Acid], in Intestines (PMID 39603049)
- [Tetracycline affects fatty acid metabolic process] which results in increased abundance of Linoleic Acid, in Liver (PMID 32283355)
- [4-bromo-2-(4-chlorophenyl)-5-(trifluoromethyl)-1H-pyrrole-3-carbonitrile affects linoleic acid metabolic process] which results in decreased abundance of Linoleic Acid, in Embryo, Nonmammalian (PMID 33027873)
- [Tetracycline affects linoleic acid metabolic process] which results in increased abundance of Linoleic Acid, in Liver (PMID 32283355)
